EC 1.2.1.41: glutamate-5-semialdehyde dehydrogenase (part 2 of 2)

Reaction catalysed:
- L-glutamate 5-semialdehyde + phosphate + NADP(+) = L-glutamyl 5-phosphate + NADPH + H(+)
Other names: beta-glutamylphosphate reductase; Gamma-glutamylphosphate reductase; Glutamyl-gamma-semialdehyde dehydrogenase
Class: Oxidoreductases (EC 1.-.-.-) > Acting on the aldehyde or oxo group of donors (EC 1.2.-.-) > With NAD(+) or NADP(+) as acceptor (EC 1.2.1.-)
Rhea reactions: L-glutamate 5-semialdehyde + phosphate + NADP(+) = L-glutamyl 5-phosphate + NADPH + H(+) (RHEA:19541)
Pathways recorded on its proteins:
- Amino-acid biosynthesis; L-proline biosynthesis; L-glutamate 5-semialdehyde from L-glutamate (590)

- Methanosarcina mazei (strain ATCC BAA-159 / DSM 3647 / Goe1 / Go1 / JCM 11833 / OCM 88) (Methanosarcina frisia): proA (Q8PYP2)
- Methylibium petroleiphilum (strain ATCC BAA-1232 / LMG 22953 / PM1): proA (A2SCE2)
- Methylobacillus flagellatus (strain ATCC 51484 / DSM 6875 / VKM B-1610 / KT): proA (Q1GZB2)
- Methylobacterium nodulans (strain LMG 21967 / CNCM I-2342 / ORS 2060): proA (B8IEM1)
- Methylobacterium radiotolerans (strain ATCC 27329 / DSM 1819 / JCM 2831 / NBRC 15690 / NCIMB 10815 / 0-1): proA (B1M695)
- Methylobacterium sp. (strain 4-46): proA (B0UMS9)
- Methylocella silvestris (strain DSM 15510 / CIP 108128 / LMG 27833 / NCIMB 13906 / BL2): proA (B8EQH0)
- Methylococcus capsulatus (strain ATCC 33009 / NCIMB 11132 / Bath): proA (Q606Y1)
- Methylorubrum extorquens (strain CM4 / NCIMB 13688) (Methylobacterium extorquens): proA (B7KS47)
- Methylorubrum extorquens (strain PA1) (Methylobacterium extorquens): proA (A9W6Q2)
- Methylorubrum populi (strain ATCC BAA-705 / NCIMB 13946 / BJ001) (Methylobacterium populi): proA (B1ZFJ0)
- Microcystis aeruginosa (strain NIES-843 / IAM M-2473): proA (B0JWW5)
- Moorella thermoacetica (strain ATCC 39073 / JCM 9320): proA (Q2RKZ6)
- Mus musculus (Mouse): Aldh18a1 (Q9Z110)
- Mycobacterium bovis (strain ATCC BAA-935 / AF2122/97): proA (P65789)
- Mycobacterium bovis (strain BCG / Pasteur 1173P2): proA (A1KLC0)
- Mycobacterium bovis (strain BCG / Tokyo 172 / ATCC 35737 / TMC 1019): proA (C1AQZ3)
- Mycobacterium leprae (strain Br4923): proA (B8ZRN0)
- Mycobacterium leprae (strain TN): proA (Q9CBZ7)
- Mycobacterium marinum (strain ATCC BAA-535 / M): proA (B2HME9)
- Mycobacterium sp. (strain JLS): proA (A3Q2E3)
- Mycobacterium sp. (strain KMS): proA (A1UIZ7)
- Mycobacterium sp. (strain MCS): proA (Q1B639)
- Mycobacterium tuberculosis (strain ATCC 25177 / H37Ra): proA (A5U5C2)
- Mycobacterium tuberculosis (strain ATCC 25618 / H37Rv): proA (P9WHV1)
- Mycobacterium tuberculosis (strain CDC 1551 / Oshkosh): proA (P9WHV0)
- Mycobacterium ulcerans (strain Agy99): proA (A0PU04)
- Mycolicibacterium gilvum (strain PYR-GCK) (Mycobacterium gilvum (strain PYR-GCK)): proA (A4T2I0)
- Mycolicibacterium paratuberculosis (strain ATCC BAA-968 / K-10) (Mycobacterium paratuberculosis): proA (Q73XR2)
- Mycolicibacterium smegmatis (strain ATCC 700084 / mc(2)155) (Mycobacterium smegmatis): proA (A0R115)
- Mycolicibacterium vanbaalenii (strain DSM 7251 / JCM 13017 / BCRC 16820 / KCTC 9966 / NRRL B-24157 / PYR-1) (Mycobacterium vanbaalenii): proA (A1TC11)
- Natronomonas pharaonis (strain ATCC 35678 / DSM 2160 / CIP 103997 / JCM 8858 / NBRC 14720 / NCIMB 2260 / Gabara) (Halobacterium pharaonis): proA (Q3IP72)
- Nautilia profundicola (strain ATCC BAA-1463 / DSM 18972 / AmH): proA (B9L9A2)
- Neisseria gonorrhoeae (strain ATCC 700825 / FA 1090): proA (Q5F8D3)
- Neisseria gonorrhoeae (strain NCCP11945): proA (B4RLE6)
- Neisseria meningitidis serogroup A / serotype 4A (strain DSM 15465 / Z2491): proA (Q9JUK8)
- Neisseria meningitidis serogroup B (strain ATCC BAA-335 / MC58): proA (Q9JZG3)
- Neisseria meningitidis serogroup C (strain 053442): proA (A9LYY9)
- Neisseria meningitidis serogroup C / serotype 2a (strain ATCC 700532 / DSM 15464 / FAM18): proA (A1KTV4)
- Nitratidesulfovibrio vulgaris (strain ATCC 29579 / DSM 644 / CCUG 34227 / NCIMB 8303 / VKM B-1760 / Hildenborough) (Desulfovibrio vulgaris): proA (Q72AN9)
- Nitratidesulfovibrio vulgaris (strain DP4) (Desulfovibrio vulgaris): proA (A1VCR9)
- Nitratiruptor sp. (strain SB155-2): proA (A6Q3B4)
- Nitrobacter hamburgensis (strain DSM 10229 / NCIMB 13809 / X14): proA (Q1QQT7)
- Nitrobacter winogradskyi (strain ATCC 25391 / DSM 10237 / CIP 104748 / NCIMB 11846 / Nb-255): proA (Q3SVI0)
- Nitrosococcus oceani (strain ATCC 19707 / BCRC 17464 / JCM 30415 / NCIMB 11848 / C-107): proA (Q3J7T1)
- Nitrosomonas europaea (strain ATCC 19718 / CIP 103999 / KCTC 2705 / NBRC 14298): proA (Q820I7)
- Nitrosomonas eutropha (strain DSM 101675 / C91 / Nm57): proA (Q0AEA6)
- Nitrosospira multiformis (strain ATCC 25196 / NCIMB 11849 / C 71): proA (Q2YBP9)
- Nocardia farcinica (strain IFM 10152): proA (Q5Z025)
- Nocardioides sp. (strain ATCC BAA-499 / JS614): proA (A1SHP5)
- Nostoc punctiforme (strain ATCC 29133 / PCC 73102): proA (B2IZ89)
- Nostoc sp. (strain PCC 7120 / SAG 25.82 / UTEX 2576): proA (Q8YV15)
- Novosphingobium aromaticivorans (strain ATCC 700278 / DSM 12444 / CCUG 56034 / CIP 105152 / NBRC 16084 / F199): proA (Q2GCB4)
- Oceanobacillus iheyensis (strain DSM 14371 / CIP 107618 / JCM 11309 / KCTC 3954 / HTE831): proA (Q8CUQ4)
- Oenococcus oeni (strain ATCC BAA-331 / PSU-1): proA (Q04FB2)
- Oleidesulfovibrio alaskensis (strain ATCC BAA-1058 / DSM 17464 / G20) (Desulfovibrio alaskensis): proA (Q311G6)
- Opitutus terrae (strain DSM 11246 / JCM 15787 / PB90-1): proA (B1ZMC1)
- Oryza sativa subsp. japonica (Rice): P5CS1 (O04226), P5CS2 (Q941T1)
- Parabacteroides distasonis (strain ATCC 8503 / DSM 20701 / CIP 104284 / JCM 5825 / NCTC 11152): proA (A6LE74)
- Paraburkholderia phymatum (strain DSM 17167 / CIP 108236 / LMG 21445 / STM815) (Burkholderia phymatum): proA (B2JGX3)
- Paraburkholderia phytofirmans (strain DSM 17436 / LMG 22146 / PsJN) (Burkholderia phytofirmans): proA (B2SYN3)
- Paraburkholderia xenovorans (strain LB400): proA (Q13U85)
- Paracidovorax citrulli (strain AAC00-1) (Acidovorax citrulli): proA (A1TVU4)
- Paracoccus denitrificans (strain Pd 1222): proA (A1BAM3)
- Parafrankia sp. (strain EAN1pec): proA (A8L1V4)
- Paramagnetospirillum magneticum (strain ATCC 700264 / AMB-1) (Magnetospirillum magneticum): proA (Q2VZT9)
- Parasynechococcus marenigrum (strain WH8102): proA (Q7U654)
- Parvibaculum lavamentivorans (strain DS-1 / DSM 13023 / NCIMB 13966): proA (A7HT65)
- Pasteurella multocida (strain Pm70): proA (Q9CM98)
- Pectobacterium atrosepticum (strain SCRI 1043 / ATCC BAA-672) (Erwinia carotovora subsp. atroseptica): proA (Q6D1I4)
- Pectobacterium carotovorum subsp. carotovorum (strain PC1): proA (C6DCX4)
- Pelobacter propionicus (strain DSM 2379 / NBRC 103807 / OttBd1): proA (A1AUT0)
- Pelodictyon phaeoclathratiforme (strain DSM 5477 / BU-1): proA (B4SG68)
- Pelotomaculum thermopropionicum (strain DSM 13744 / JCM 10971 / SI): proA (A5CZ28)
- Persephonella marina (strain DSM 14350 / EX-H1): proA (C0QS00)
- Petrotoga mobilis (strain DSM 10674 / SJ95): proA (A9BJ18)
- Phocaeicola vulgatus (strain ATCC 8482 / DSM 1447 / JCM 5826 / CCUG 4940 / NBRC 14291 / NCTC 11154) (Bacteroides vulgatus): proA (A6KXU8)
- Photobacterium profundum (strain SS9): proA (Q6LTX2)
- Photorhabdus laumondii subsp. laumondii (strain DSM 15139 / CIP 105565 / TT01) (Photorhabdus luminescens subsp. laumondii): proA (Q7N7B1)
- Picosynechococcus sp. (strain ATCC 27264 / PCC 7002 / PR-6) (Agmenellum quadruplicatum): proA (B1XLA4)
- Polaromonas naphthalenivorans (strain CJ2): proA (A1VTR9)
- Polaromonas sp. (strain JS666 / ATCC BAA-500): proA (Q122S5)
- Polynucleobacter asymbioticus (strain DSM 18221 / CIP 109841 / QLW-P1DMWA-1) (Polynucleobacter necessarius subsp. asymbioticus): proA (A4SVE2)
- Pongo abelii (Sumatran orangutan) (Pongo pygmaeus abelii): ALDH18A1 (Q5R4M8)
- Prochlorococcus marinus (strain AS9601): proA (A2BQ71)
- Prochlorococcus marinus (strain MIT 9215): proA (A8G3V6)
- Prochlorococcus marinus (strain MIT 9301): proA (A3PBW4)
- Prochlorococcus marinus (strain MIT 9303): proA (A2CAS7)
- Prochlorococcus marinus (strain MIT 9312): proA (Q31BU4)
- Prochlorococcus marinus (strain MIT 9313): proA (Q7V8C3)
- Prochlorococcus marinus (strain MIT 9515): proA (A2BVQ3)
- Prochlorococcus marinus (strain NATL1A): proA (A2C148)
- Prochlorococcus marinus (strain NATL2A): proA (Q46LW0)
- Prochlorococcus marinus (strain SARG / CCMP1375 / SS120): proA (Q7VBM1)
- Prochlorococcus marinus subsp. pastoris (strain CCMP1986 / NIES-2087 / MED4): proA (Q7V293)
- Proteus mirabilis (strain HI4320): proA (B4EUV1)
- Pseudoalteromonas translucida (strain TAC 125): proA (Q3IEY7)
- Pseudomonas aeruginosa (strain ATCC 15692 / DSM 22644 / CIP 104116 / JCM 14847 / LMG 12228 / 1C / PRS 101 / PAO1): proA (Q9HX20)
- Pseudomonas aeruginosa (strain LESB58): proA (B7V8A7)
- Pseudomonas aeruginosa (strain UCBPP-PA14): proA (Q02SH4)
- Pseudomonas entomophila (strain DSM 28517 / CCUG 61470 / CECT 7985 / L48): proA (Q1I4F0)
- Pseudomonas fluorescens (strain ATCC BAA-477 / NRRL B-23932 / Pf-5): proA (Q4K5F9)
- Pseudomonas fluorescens (strain Pf0-1): proA (Q3K693)
- Pseudomonas fluorescens (strain SBW25): proA (C3K2M9)
- Pseudomonas paraeruginosa (strain DSM 24068 / PA7) (Pseudomonas aeruginosa (strain PA7)): proA (A6V0A3)
- Pseudomonas putida (strain ATCC 47054 / DSM 6125 / CFBP 8728 / NCIMB 11950 / KT2440): proA (Q88DL4)
- Pseudomonas putida (strain ATCC 700007 / DSM 6899 / JCM 31910 / BCRC 17059 / LMG 24140 / F1): proA (A5W9J6)
- Pseudomonas putida (strain GB-1): proA (B0KJY5)
- Pseudomonas putida (strain W619): proA (B1J133)
- Pseudomonas savastanoi pv. phaseolicola (strain 1448A / Race 6) (Pseudomonas syringae pv. phaseolicola (strain 1448A / Race 6)): proA (Q48DL4)
- Pseudomonas syringae pv. syringae (strain B728a): proA (Q4ZN73)
- Pseudomonas syringae pv. tomato (strain ATCC BAA-871 / DC3000): proA (Q87VV6)
- Psychrobacter arcticus (strain DSM 17307 / VKM B-2377 / 273-4): proA (Q4FUZ5)
- Psychrobacter cryohalolentis (strain ATCC BAA-1226 / DSM 17306 / VKM B-2378 / K5): proA (Q1QDZ7)
- Psychrobacter sp. (strain PRwf-1): proA (A5WH78)
- Psychromonas ingrahamii (strain DSM 17664 / CCUG 51855 / 37): proA (A1SYT9)
- Ralstonia nicotianae (strain ATCC BAA-1114 / GMI1000) (Ralstonia solanacearum): proA (Q8XVT6)
- Ralstonia pickettii (strain 12J): proA (B2UC98)
- Rhizobium etli (strain ATCC 51251 / DSM 11541 / JCM 21823 / NBRC 15573 / CFN 42): proA (Q2K2X4)
- Rhizobium etli (strain CIAT 652): proA (B3PRZ5)
- Rhizobium johnstonii (strain DSM 114642 / LMG 32736 / 3841) (Rhizobium leguminosarum bv. viciae): proA (Q1MA74)
- Rhizobium leguminosarum bv. trifolii (strain WSM2304): proA (B5ZUE5)
- Rhizobium meliloti (strain 1021) (Ensifer meliloti) (Sinorhizobium meliloti): proA (Q92LB2)
- Rhizobium rhizogenes (strain K84 / ATCC BAA-868) (Agrobacterium radiobacter): proA (B9JER3)
- Rhizorhabdus wittichii (strain DSM 6014 / CCUG 31198 / JCM 15750 / NBRC 105917 / EY 4224 / RW1) (Sphingomonas wittichii): proA (A5V8T0)
- Rhodococcus jostii (strain RHA1): proA (Q0SH62)
- Rhodopirellula baltica (strain DSM 10527 / NCIMB 13988 / SH1): proA (Q7UNV2)
- Rhodopseudomonas palustris (strain ATCC BAA-98 / CGA009): proA (Q6NDE4)
- Rhodopseudomonas palustris (strain BisA53): proA (Q07V09)
- Rhodopseudomonas palustris (strain BisB18): proA (Q21D00)
- Rhodopseudomonas palustris (strain BisB5): proA (Q13DN0)
- Rhodopseudomonas palustris (strain HaA2): proA (Q2J3J6)
- Rhodopseudomonas palustris (strain TIE-1): proA (B3Q733)
- Rhodospirillum rubrum (strain ATCC 11170 / ATH 1.1.1 / DSM 467 / LMG 4362 / NCIMB 8255 / S1): proA (Q2RV06)
- Roseiflexus castenholzii (strain DSM 13941 / HLO8): proA (A7NSB7)
- Roseiflexus sp. (strain RS-1): proA (A5URC6)
- Roseobacter denitrificans (strain ATCC 33942 / OCh 114) (Erythrobacter sp. (strain OCh 114)) (Roseobacter denitrificans): proA (Q165Y8)
- Ruegeria pomeroyi (strain ATCC 700808 / DSM 15171 / DSS-3) (Silicibacter pomeroyi): proA (Q5LRY6)
- Ruegeria sp. (strain TM1040) (Silicibacter sp.): proA (Q1GHC8)
- Ruminiclostridium cellulolyticum (strain ATCC 35319 / DSM 5812 / JCM 6584 / H10) (Clostridium cellulolyticum): proA (B8I6T0)
- Ruthia magnifica subsp. Calyptogena magnifica: proA (A1AVH0)
- Saccharomyces cerevisiae (strain ATCC 204508 / S288c) (Baker's yeast): PRO2 (P54885)
- Saccharophagus degradans (strain 2-40 / ATCC 43961 / DSM 17024): proA (Q21FC9)
- Saccharopolyspora erythraea (strain ATCC 11635 / DSM 40517 / JCM 4748 / NBRC 13426 / NCIMB 8594 / NRRL 2338): proA (A4F9M1)
- Salinibacter ruber (strain DSM 13855 / M31): proA (Q2S354)
- Salinispora arenicola (strain CNS-205): proA (A8M064)
- Salinispora tropica (strain ATCC BAA-916 / DSM 44818 / JCM 13857 / NBRC 105044 / CNB-440): proA (A4X1X0)
- Salmonella agona (strain SL483): proA (B5EWK6)
- Salmonella arizonae (strain ATCC BAA-731 / CDC346-86 / RSK2980): proA (A9MNR4)
- Salmonella choleraesuis (strain SC-B67): proA (Q57ST2)
- Salmonella dublin (strain CT_02021853): proA (B5FJX5)
- Salmonella enteritidis PT4 (strain P125109): proA (B5R4S6)
- Salmonella gallinarum (strain 287/91 / NCTC 13346): proA (B5R5R9)
- Salmonella heidelberg (strain SL476): proA (B4T7Q6)
- Salmonella newport (strain SL254): proA (B4SVW6)
- Salmonella paratyphi A (strain AKU_12601): proA (B5BDP7)
- Salmonella paratyphi A (strain ATCC 9150 / SARB42): proA (Q5PF69)
- Salmonella paratyphi B (strain ATCC BAA-1250 / SPB7): proA (A9MY02)
- Salmonella paratyphi C (strain RKS4594): proA (C0Q6U2)
- Salmonella schwarzengrund (strain CVM19633): proA (B4TZ91)
- Salmonella typhi: proA (Q8Z932)
- Salmonella typhimurium (strain LT2 / SGSC1412 / ATCC 700720): proA (P40861)
- Schizosaccharomyces pombe (strain 972 / ATCC 24843) (Fission yeast): pro1 (Q9UT44)
- Serratia marcescens: proA (P17857)
- Serratia proteamaculans (strain 568): proA (A8GAD4)
- Shewanella amazonensis (strain ATCC BAA-1098 / SB2B): proA (A1S8L1)
- Shewanella denitrificans (strain OS217 / ATCC BAA-1090 / DSM 15013): proA (Q12SX8)
- Shewanella halifaxensis (strain HAW-EB4): proA (B0TQC4)
- Shewanella oneidensis (strain ATCC 700550 / JCM 31522 / CIP 106686 / LMG 19005 / NCIMB 14063 / MR-1): proA (Q8EHU1)
- Shewanella pealeana (strain ATCC 700345 / ANG-SQ1): proA (A8H764)
- Shewanella piezotolerans (strain WP3 / JCM 13877): proA (B8CKF0)
- Shewanella sediminis (strain HAW-EB3): proA (A8FYU6)
- Shewanella woodyi (strain ATCC 51908 / MS32): proA (B1KD27)
- Shigella boydii serotype 18 (strain CDC 3083-94 / BS512): proA (B2U3T4)
- Shigella boydii serotype 4 (strain Sb227): proA (Q325P3)
- Shigella dysenteriae serotype 1 (strain Sd197): proA (Q32J27)
- Shigella flexneri: proA (Q83SH9)
- Shigella flexneri serotype 5b (strain 8401): proA (Q0T7R6)
- Shigella sonnei (strain Ss046): proA (Q3Z594)
- Shouchella clausii (strain KSM-K16) (Alkalihalobacillus clausii): proA (Q5WH54)
- Sinorhizobium medicae (strain WSM419) (Ensifer medicae): proA (A6UDV8)
- Sodalis glossinidius (strain morsitans): proA (Q2NVE9)
- Solanum lycopersicum (Tomato) (Lycopersicon esculentum): PRO2 (Q96480)
- Solidesulfovibrio magneticus (strain ATCC 700980 / DSM 13731 / RS-1) (Desulfovibrio magneticus): proA (C4XSQ4)
- Sorangium cellulosum (strain So ce56) (Polyangium cellulosum (strain So ce56)): proA (A9GVS8)
- Sphingopyxis alaskensis (strain DSM 13593 / LMG 18877 / RB2256) (Sphingomonas alaskensis): proA (Q1GVM0)
- Streptococcus agalactiae serotype III (strain NEM316): proA (Q8E783)
- Streptococcus agalactiae serotype Ia (strain ATCC 27591 / A909 / CDC SS700): proA (Q3K395)
- Streptococcus agalactiae serotype V (strain ATCC BAA-611 / 2603 V/R): proA (Q8E1R9)
- Streptococcus equi subsp. zooepidemicus (strain MGCS10565): proA (B4U4K6)
- Streptococcus gordonii (strain Challis / ATCC 35105 / BCRC 15272 / CH1 / DL1 / V288): proA (A8AX77)
- Streptococcus mutans serotype c (strain ATCC 700610 / UA159): proA (Q8DVM9)
- Streptococcus pneumoniae (strain 70585): proA (C1C6R4)
- Streptococcus pneumoniae (strain ATCC 700669 / Spain 23F-1): proA (B8ZP35)
- Streptococcus pneumoniae (strain ATCC BAA-255 / R6): proA (Q8DQ60)
- Streptococcus pneumoniae (strain CGSP14): proA (B2IP88)
- Streptococcus pneumoniae (strain Hungary19A-6): proA (B1IBA0)
- Streptococcus pneumoniae (strain JJA): proA (C1CDS9)
- Streptococcus pneumoniae (strain P1031): proA (C1CK18)
- Streptococcus pneumoniae (strain Taiwan19F-14): proA (C1CRW1)
- Streptococcus pneumoniae serotype 19F (strain G54): proA (B5E435)
- Streptococcus pneumoniae serotype 2 (strain D39 / NCTC 7466): proA (Q04KZ2)
- Streptococcus pneumoniae serotype 4 (strain ATCC BAA-334 / TIGR4): proA (Q97R94)
- Streptococcus pyogenes serotype M1: proA (Q99YJ8)
- Streptococcus pyogenes serotype M12 (strain MGAS2096): proA (Q1JAG3)
- Streptococcus pyogenes serotype M12 (strain MGAS9429): proA (Q1JKL4)
- Streptococcus pyogenes serotype M18 (strain MGAS8232): proA (Q8NZX9)
- Streptococcus pyogenes serotype M28 (strain MGAS6180): proA (Q48RY7)
- Streptococcus pyogenes serotype M3 (strain ATCC BAA-595 / MGAS315): proA (P0DD20)
- Streptococcus pyogenes serotype M3 (strain SSI-1): proA (P0DD21)
- Streptococcus pyogenes serotype M4 (strain MGAS10750): proA (Q1J5F6)
- Streptococcus pyogenes serotype M49 (strain NZ131): proA (B5XML5)
- Streptococcus pyogenes serotype M5 (strain Manfredo): proA (A2RD38)
- Streptococcus pyogenes serotype M6 (strain ATCC BAA-946 / MGAS10394): proA (Q5XAL0)
- Streptococcus sanguinis (strain SK36): proA (A3CMT1)
- Streptococcus suis (strain 05ZYH33): proA (A4VTT5)
- Streptococcus suis (strain 98HAH33): proA (A4W028)
- Streptococcus thermophilus: proA (P96489)
- Streptococcus thermophilus (strain ATCC BAA-250 / LMG 18311): proA (Q5M2U1)
- Streptococcus thermophilus (strain ATCC BAA-491 / LMD-9): proA (Q03J03)
- Streptococcus thermophilus (strain CNRZ 1066): proA (Q5LY84)
- Streptococcus uberis (strain ATCC BAA-854 / 0140J): proA (B9DV79)
- Streptomyces avermitilis (strain ATCC 31267 / DSM 46492 / JCM 5070 / NBRC 14893 / NCIMB 12804 / NRRL 8165 / MA-4680): proA (Q82C81)
- Streptomyces coelicolor (strain ATCC BAA-471 / A3(2) / M145): proA (Q9RDK1)
- Streptomyces griseus subsp. griseus (strain JCM 4626 / CBS 651.72 / NBRC 13350 / KCC S-0626 / ISP 5235): proA (B1VXE5)
- Stutzerimonas stutzeri (strain A1501) (Pseudomonas stutzeri): proA (A4VR07)
- Sulfurihydrogenibium sp. (strain YO3AOP1): proA (B2V9F3)
- Sulfurimonas denitrificans (strain ATCC 33889 / DSM 1251) (Thiomicrospira denitrificans (strain ATCC 33889 / DSM 1251)): proA (Q30SG0)
- Sulfurovum sp. (strain NBC37-1): proA (A6QB48)
- Symbiobacterium thermophilum (strain DSM 24528 / JCM 14929 / IAM 14863 / T): proA (Q67LC2)
- Synechococcus elongatus (strain ATCC 33912 / PCC 7942 / FACHB-805) (Anacystis nidulans R2): proA (Q31KX4)
- Synechococcus sp. (strain ATCC 27144 / PCC 6301 / SAUG 1402/1) (Anacystis nidulans): proA (Q5N0Z7)
- Synechococcus sp. (strain CC9311): proA (Q0I8Z0)
- Synechococcus sp. (strain CC9605): proA (Q3AKU8)
- Synechococcus sp. (strain CC9902): proA (Q3AYD4)
- Synechococcus sp. (strain JA-2-3B'a(2-13)) (Cyanobacteria bacterium Yellowstone B-Prime): proA (Q2JN71)
- Synechococcus sp. (strain JA-3-3Ab) (Cyanobacteria bacterium Yellowstone A-Prime): proA (Q2JQB4)
- Synechococcus sp. (strain RCC307): proA (A5GSH0)
- Synechococcus sp. (strain WH7803): proA (A5GJS5)
- Synechocystis sp. (strain ATCC 27184 / PCC 6803 / Kazusa): proA1 (P54902), proA2 (Q55167)
- Syntrophobacter fumaroxidans (strain DSM 10017 / MPOB): proA (A0LPG2)
- Syntrophomonas wolfei subsp. wolfei (strain DSM 2245B / Goettingen): proA (Q0AWJ6)
- Syntrophotalea carbinolica (strain DSM 2380 / NBRC 103641 / GraBd1) (Pelobacter carbinolicus): proA (Q3A1E0)
- Syntrophus aciditrophicus (strain SB): proA (Q2LU85)
- Teredinibacter turnerae (strain ATCC 39867 / T7901): proA (C5BNN0)
- Thermoanaerobacter pseudethanolicus (strain ATCC 33223 / 39E) (Clostridium thermohydrosulfuricum): proA (B0K9C5)
- Thermoanaerobacter sp. (strain X514): proA (B0K0T2)
- Thermobifida fusca (strain YX): proA (Q47MW1)
- Thermodesulfovibrio yellowstonii (strain ATCC 51303 / DSM 11347 / YP87): proA (B5YK66)
- Thermosynechococcus vestitus (strain NIES-2133 / IAM M-273 / BP-1): proA (Q8DKU1)
- Thermotoga maritima (strain ATCC 43589 / DSM 3109 / JCM 10099 / NBRC 100826 / MSB8): proA (Q9WYC9)
- Thermotoga petrophila (strain ATCC BAA-488 / DSM 13995 / JCM 10881 / RKU-1): proA (A5IKB6)
- Thermotoga sp. (strain RQ2): proA (B1L9J9)
- Thermus thermophilus (strain ATCC 27634 / DSM 579 / HB8): proA (Q5SH02)
- Thermus thermophilus (strain ATCC BAA-163 / DSM 7039 / HB27): proA (P54903)
- Thiobacillus denitrificans (strain ATCC 25259 / T1): proA (Q3SG61)
- Tolumonas auensis (strain DSM 9187 / NBRC 110442 / TA 4): proA (C4LBK4)
- Treponema pallidum (strain DSM 117211 / Nichols): proA (P74935)
- Treponema pallidum subsp. pallidum (strain SS14): proA (B2S2U7)
- Trichlorobacter lovleyi (strain ATCC BAA-1151 / DSM 17278 / SZ) (Geobacter lovleyi): proA (B3E3M7)
- Trichodesmium erythraeum (strain IMS101): proA (Q112S1)
- Trichormus variabilis (strain ATCC 29413 / PCC 7937) (Anabaena variabilis): proA (Q3MH53)
- Verminephrobacter eiseniae (strain EF01-2): proA (A1WGI4)
- Vesicomyosocius okutanii subsp. Calyptogena okutanii (strain HA): proA (A5CXP4)
- Vibrio atlanticus (strain LGP32) (Vibrio splendidus (strain Mel32)): proA (B7VJB0)
- Vibrio cholerae serotype O1 (strain ATCC 39315 / El Tor Inaba N16961): proA (Q9KPT9)
- Vibrio cholerae serotype O1 (strain ATCC 39541 / Classical Ogawa 395 / O395): proA (A5F602)
- Vibrio parahaemolyticus serotype O3:K6 (strain RIMD 2210633): proA (Q87RU9)
- Vibrio vulnificus (strain CMCP6): proA (Q8DF94)
- Vibrio vulnificus (strain YJ016): proA (Q7MN58)
- Vigna aconitifolia (Moth bean) (Phaseolus aconitifolius): P32296
- Wolinella succinogenes (strain ATCC 29543 / DSM 1740 / CCUG 13145 / JCM 31913 / LMG 7466 / NCTC 11488 / FDC 602W) (Vibrio succinogenes): proA (Q7M8Z4)
- Xanthomonas campestris pv. campestris (strain 8004): proA (Q4UVI0)
- Xanthomonas campestris pv. campestris (strain ATCC 33913 / DSM 3586 / NCPPB 528 / LMG 568 / P 25): proA (Q8P8K3)
- Xanthomonas campestris pv. campestris (strain B100): proA (B0RS59)
- Xanthomonas citri pv. citri (strain 306): proA (Q8PK35)
- Xanthomonas euvesicatoria pv. vesicatoria (strain 85-10) (Xanthomonas campestris pv. vesicatoria): proA (Q3BSJ1)
- Xanthomonas oryzae pv. oryzae (strain KACC10331 / KXO85): proA (Q5GZF2)
- Xanthomonas oryzae pv. oryzae (strain MAFF 311018): proA (Q2P2G1)
- Xanthomonas oryzae pv. oryzae (strain PXO99A): proA (B2SHW6)
- Xylella fastidiosa (strain 9a5c): proA (Q9PEM3)
- Xylella fastidiosa (strain M12): proA (B0U208)
- Xylella fastidiosa (strain M23): proA (B2I7L2)
- Xylella fastidiosa (strain Temecula1 / ATCC 700964): proA (Q87EK9)
- Yersinia enterocolitica serotype O:8 / biotype 1B (strain NCTC 13174 / 8081): proA (A1JNX6)
- Yersinia pestis: proA (Q8ZC09)
- Yersinia pestis (strain Pestoides F): proA (A4TPK0)
- Yersinia pestis bv. Antiqua (strain Angola): proA (A9R2X0)
- Yersinia pestis bv. Antiqua (strain Antiqua): proA (Q1C4E7)
- Yersinia pestis bv. Antiqua (strain Nepal516): proA (Q1CLC6)
- Yersinia pseudotuberculosis serotype I (strain IP32953): proA (Q66DY8)
- Yersinia pseudotuberculosis serotype IB (strain PB1/+): proA (B2K6Q4)
- Yersinia pseudotuberculosis serotype O:1b (strain IP 31758): proA (A7FLI1)
- Yersinia pseudotuberculosis serotype O:3 (strain YPIII): proA (B1JIH2)
- Zymomonas mobilis subsp. mobilis (strain ATCC 31821 / ZM4 / CP4): proA (Q5NLX5)
